# CLDN3
Organism: Homo sapiens
Identifier: O15551
Protein name: Claudin-3

Regulation collected from pathway and interaction resources:
1. CLDN2 (Claudin-2) acts on CLDN3 [CellCall, Cellinker, Wang; PMID 10562289]
2. CLDN3 (Claudin-3) acts on CLDN3 [CellChatDB; PMID 31942240]
3. PRKACA (cAMP-dependent protein kinase catalytic subunit alpha) acts on CLDN3 [HPRD, HPRD-phos, PhosphoPoint, PhosphoSite, SIGNOR, iPTMnet; PMID 15905176]
4. TJP1 (Tight junction protein 1) acts on CLDN3 [Cellinker, HPRD, Wang; PMID 10601346]
5. TJP2 (Tight junction protein 2) acts on CLDN3 [Cellinker, Wang; PMID 10601346]
6. TJP3 (Tight junction protein ZO-3) acts on CLDN3 [Cellinker, Wang; PMID 10601346]
7. WNK4 (Serine/threonine-protein kinase WNK4) acts on CLDN3 [ACSN, HPRD, PhosphoPoint; PMID 15070779]
8. SNAI1 (Zinc finger protein SNAI1) represses transcription of CLDN3 [ExTRI, GEREDB, TRRUST, DoRothEA confidence D; PMID 16858414, 19597490, 19874710]
9. SP1 (Transcription factor Sp1) induces transcription of CLDN3 [ExTRI, TRRUST, DoRothEA confidence D; PMID 17986852]
10. Phosphorylation at Thr192 by PRKACA [HPRD, KEA, PhosphoSite, SIGNOR; PMID 15905176]
11. Binding partners, no direction known: CLDN5 [CellCall, HPRD, Wang; PMID 12909588]

Intercellular roles and location: adhesion, cell adhesion, cell surface, cell surface ligand, intracellular, ligand, plasma membrane, tight junction, transmembrane